indirubin
Cricetulus griseus, Comparative Toxicogenomics Database, MeSH C027185

Indirubin results in increased activity of protein:
- AHR (PMID 18835349)
